ZL55
Organism: Homo sapiens
Source: CSPA celltype, cell type

Members (301):
- ABCA1, ABCA2, ABCC1, ACE, ACKR3, ACP2, ADAM10, ADAM15, ADAM17, ADCY9, ADGRE2, ADGRE5, ADGRG2, ADGRG6, ADGRL2, AGRN, ALCAM, ANO6, ANO9, ANPEP, ANTXR1, APCDD1, APMAP, AREG, ASPH, ATP1B1, ATP1B3, ATP6AP1, ATRN, AXL, B3GNT2, BCAM, BIRC6, BMPR2, BPNT2, BSG, BST2, BTN2A1, C1orf159, CACNA2D1, CACNG6, CADM1, CANX, CD109, CD151, CD200, CD274, CD276, CD44, CD46
- CD47, CD55, CD58, CD59, CD63, CD82, CDCP1, CDH2, CDH6, CDSN, CEACAM1, CEMIP2, CLCN2, CLDND1, CLMP, CLU, CNNM4, CNTNAP1, COL12A1, COLEC12, CRB2, CSF1, CSF2RA, CSPG4, CSPG5, CTSD, DAG1, DCBLD1, DCBLD2, DPP4, DSG2, ECE1, EEF1D, EFNA5, EFNB1, EGFR, ELFN1, ELFN2, EMB, EMC1, ENTPD2, EPCAM, EPHA2, EPHA4, EPHB2, ERBB2, F3, FAM171A1, FAM174B, FAM234A
- FAP, FAS, FCGRT, FGFR1, FKBP10, FN1, FOLR1, FSTL1, GDPD5, GGT5, GLG1, GLMP, GNPTAB, GOLM1, GOLM2, GPC1, GPR107, GPR155, GRN, HEG1, HGSNAT, HLA-F, HP, HPX, HSP90B1, ICAM1, ICAM5, ICOSLG, IFNAR1, IFNGR1, IGF1R, IGF2R, IGLON5, IGSF3, IGSF8, IKBIP, IL6ST, INSR, INTS12, ITFG1, ITGA1, ITGA2, ITGA3, ITGA4, ITGA5, ITGA6, ITGAV, ITGB1, ITGB8, JAG1
- JAG2, KIRREL1, L1CAM, LAMA1, LAMA3, LAMA4, LAMA5, LAMB1, LAMC1, LAMC2, LAMP1, LAMP2, LGALS3BP, LIFR, LMBRD1, LNPEP, LRP1, LRP11, LRRN1, LRRN4CL, LTBR, LY75, LYPD3, M6PR, MELTF, MET, MICA, MILR1, MME, MPZL1, MPZL2, MRC2, MRGPRF, MSLN, MST1R, NCAM1, NCAM2, NCR3LG1, NECTIN1, NECTIN3, NEO1, NPTN, NRP1, NT5E, NUP210, OSMR, PA2G4, PACC1, PARM1, PCDH7
- PCDHGC3, PFN1, PIEZO1, PIGS, PLAU, PLAUR, PLD3, PLOD2, PLOD3, PLPP2, PLTP, PLXNA1, PLXNB1, PLXNB2, PLXND1, PON1, PON2, PRNP, PROCR, PTGFRN, PTK7, PTPRF, PTPRG, PTPRJ, PTPRQ, RECK, RFNG, RPL3, RPL35A, RTN4R, RYK, S1PR2, S1PR3, SCAP, SCARB1, SCARB2, SEL1L3, SEMA3C, SEMA4D, SERINC1, SERPINH1, SEZ6L2, SIRPA, SLC12A2, SLC12A6, SLC19A1, SLC19A2, SLC1A4, SLC1A5, SLC22A4
- SLC26A2, SLC29A1, SLC2A1, SLC38A1, SLC39A10, SLC39A14, SLC39A6, SLC3A2, SLC43A3, SLC44A2, SLC4A7, SLC6A15, SLC6A8, SLC7A1, SLC9A7, SLCO2A1, SLCO3A1, SLCO4A1, SORCS1, SPPL2A, SPPL2B, ST3GAL1, STT3B, SUSD2, SYPL1, TBXA2R, TFPI, TFRC, THBS1, THBS2, THY1, TIMP1, TM9SF3, TMED4, TMED9, TMEM200B, TMEM245, TMEM30A, TMEM63B, TMEM87A, TMEM9, TNFRSF8, TPBG, TSPAN3, TSPAN6, TSPAN8, TYRO3, UQCRC2, VASN, VCAM1
- VTN